Reaction: 1,2-Diacyl-sn-glycerol + UDPglucose <-> UDP + 3-D-Glucosyl-1,2-diacylglycerol (SABIO-RK)